EC 1.14.20.4: anthocyanidin synthase

Reaction catalysed:
- a (2R,3S,4S)-leucoanthocyanidin + 2-oxoglutarate + O2 = a 4-H-anthocyanidin with a 3-hydroxy group + succinate + CO2 + 2 H2O
Other names: leucoanthocyanidin dioxygenase; leucocyanidin oxygenase
Comments:
- Is involved in the pathway by which many flowering plants make anthocyanin flower pigments (glycosylated anthocyandins).
- Hydroxylates the C-3 carbon, followed by a trans diaxial elimination, forming a C-2,C-3 enol.
- The product loses a second water molecule to form anthocyanidins.
- When assayed in vitro, non-enzymic epimerization of the product can lead to formation of dihydroflavanols.
- Thus when the substrate is leucocyanidin, a mixture of (+)-taxifolin and (+)-epitaxifolin are formed.
- The enzyme can also oxidize the formed (+)-taxifolin to quercetin (cf. EC 1.14.20.6).
- Formerly EC 1.14.11.19.
Class: Oxidoreductases (EC 1.-.-.-) > Acting on paired donors, with incorporation or reduction of molecular oxygen. The oxygen incorporated need not be derived from O2 (EC 1.14.-.-) > With 2-oxoglutarate as one donor, and the other dehydrogenated (EC 1.14.20.-)
Rhea reactions: (2R,3S,4S)-leucocyanidin + 2-oxoglutarate + O2 = (4S)-2,3-dehydroleucocyanidin + succinate + CO2 + H2O + H(+) (RHEA:10764); (2R,3S,4S)-3,4-leucopelargonidin + 2-oxoglutarate + O2 = (4S)-2,3-dehydroleucopelargonidin + succinate + CO2 + H2O + H(+) (RHEA:10768); a (2R,3S,4S)-leucoanthocyanidin + 2-oxoglutarate + O2 = a 4-H-anthocyanidin with a 3-hydroxy group + succinate + CO2 + 2 H2O (RHEA:54432)
Cofactors recorded on its proteins: L-ascorbate (10), Fe(2+) (5), Fe cation (5)
Pathways recorded on its proteins:
- Pigment biosynthesis; anthocyanin biosynthesis (10)

Swiss-Prot proteins (10 in 9 organisms):
- Actinidia chinensis var. chinensis (Chinese soft-hair kiwi): LDOX (A0A2R6PI27)
- Arabidopsis thaliana (Mouse-ear cress): LDOX (Q96323)
- Malus domestica (Apple) (Pyrus malus): ANS (P51091)
- Oryza sativa subsp. indica (Rice): ANS1 (A2WQ39)
- Oryza sativa subsp. japonica (Rice): ANS1 (Q93VC3), ANS2 (Q67VR7)
- Perilla frutescens (Beefsteak mint) (Perilla ocymoides): ANS (O04274)
- Petunia hybrida (Petunia): ANT17 (P51092)
- Vitis vinifera (Grape): P51093
- Zea mays (Maize): A2 (P41213)
